MNXR164329: L-threonine--[L-threonyl-carrier protein] ligase

Reaction: a holo-[L-threonyl-carrier protein] + L-threonine + ATP = diphosphate + AMP + O-[S-(L-threonyl)pantetheine-4'-phosphoryl]-L-serine residue
Mass and charge balanced.
Compounds:
- a holo-[L-threonyl-carrier protein] (MNXM1089876; metacycM:holo-L-Threonyl-Carrier-Proteins), C14H25N3O8PS*2, charge -1, SMILES [*]N[C@@H](COP(=O)([O-])OCC(C)(C)[C@@H](O)C(=O)NCCC(=O)NCCS)C([*])=O
- L-threonine (MNXM142; chebi:57926), C4H9NO3, charge 0, SMILES C[C@@H](O)[C@H]([NH3+])C(=O)[O-]
- ATP (MNXM3; chebi:30616), C10H12N5O13P3, charge -4, SMILES NC1=NC=NC2=C1N=CN2[C@@H]1O[C@H](COP(=O)([O-])OP(=O)([O-])OP(=O)([O-])[O-])[C@@H](O)[C@H]1O
- diphosphate (MNXM11; chebi:33019), HO7P2, charge -3, SMILES [H]OP(=O)([O-])OP(=O)([O-])[O-]
- AMP (MNXM728294; chebi:456215), C10H12N5O7P, charge -2, SMILES NC1=NC=NC2=C1N=CN2[C@@H]1O[C@H](COP(=O)([O-])[O-])[C@@H](O)[C@H]1O
- O-[S-(L-threonyl)pantetheine-4'-phosphoryl]-L-serine residue (MNXM743452; chebi:144927), C18H33N4O10PS*2, charge 0, SMILES [*]N[C@@H](COP(=O)([O-])OCC(C)(C)[C@@H](O)C(=O)NCCC(=O)NCCSC(=O)[C@@H]([NH3+])[C@@H](C)O)C([*])=O
EC numbers: 6.2.1.70 (L-threonine--[L-threonyl-carrier protein] ligase)

The same reaction in each source database:
- MetaCyc RXN-19453: L-threonine + a holo-[L-threonyl-carrier protein] + ATP => an L-threonyl-[L-threonyl-carrier protein] + AMP + diphosphate
